Candidate Homo sapiens genes, from OCR of the figure and alias matching: ADAM17, EGFR, TGFA

Caption: Inhibition of ADAM17 activity induces neurogenesis within the perilesional area after stab wound injury.Injury boosts ADAM17 (tumor necrosis factor-α-converting enzyme) expression generating a gliogenic response mediated by the sheading of TGF-α ligand that activates EGFR signaling. The injection of ADAM17-Pro lentivirus in the injured cortex impairs TGFα release as well as the activation of EGFR favoring the neurogenic pathway. EGFR: Epidermal growth factor receptor; TGF-α: transforming growth factor alpha.
Paper: ADAM17/TACE: a key molecule in brain injury regeneration. Samuel Domínguez-García, et al. Neural Regen Res. 2019 Aug;14(8):1378-1379. PMC6524515, F1
Pathway figure: ADAM17/TACE: a key molecule in brain injury regeneration
